2-Amino-4-oxopentanoate (cpd02121) in ModelSEED biochemistry

formula C5H9NO3, charge 0, mass 131.0; SMILES CC(=O)C[C@@H]([NH3+])C(=O)[O-]; InChIKey QUCHWTCTBHQQDU-SCSAIBSYSA-N

Synonyms: (2R)-2-azaniumyl-4-oxopentanoate; 2-Amino-4-oxopentanoic acid; 2-NH2,4k-pentoate; 2-amino-4-oxo-pentoate; 3-acetyl-D-alanine zwitterion; 4-oxo-D-norvaline zwitterion; beta-acetyl-D-alanine  zwitterion

KEGG C03341; MetaCyc 2-AMINO-4-OXO-PENTOATE; ChEBI 134102

Formed in:
- Acetyl-CoA + L-Alanine <=> CoA + 2-Amino-4-oxopentanoate (rxn00281, EC 2.3.1.-)
- H2O + NAD + 2,4-Diaminopentanoate <=> NADH + NH3 + H+ + 2-Amino-4-oxopentanoate (rxn02930, EC 1.4.1.12)
- H2O + NADP + 2,4-Diaminopentanoate <=> NADPH + NH3 + H+ + 2-Amino-4-oxopentanoate (rxn02931, EC 1.4.1.12)
- Acetyl-CoA + D-Alanine <=> CoA + 2-Amino-4-oxopentanoate (rxn14242, EC 2.3.1.-)